Reaction: D-Xylonate <-> H2O + 2-Dehydro-3-deoxy-D-xylonate (SABIO-RK)

Halobacterium volcanii: xylonate dehydratase (EC 4.2.1.82).
  D-Xylonate => H2O + 2-Dehydro-3-deoxy-D-xylonate; pH 7.5, 42 °C; Km(D-Xylonate) 0.00055 ± 5e-05 M, specific enz. activity 1.833e-05 ± 1.667e-06 katal g^-1, concentration(D-Xylonate) 0 to 0.005 M